Curated chemical-gene interactions, Comparative Toxicogenomics Database
Organism: organism not stated

The compound results in increased expression of mRNA:
- GCLC, GCLM, HMOX1, NFE2L2, NQO1, SOD1 (PMID 25818464)

The compound results in increased expression of protein:
- CRYZ, GSR, HMOX1 (PMID 21129940)

The compound results in increased activity of protein:
- NFE2L2 (PMID 20887713)
- NQO1 (PMID 21843634)

Interactions in context:
- the compound inhibits the reaction [Acetaminophen results in decreased expression of GCLC mRNA] (PMID 25818464)
- the compound inhibits the reaction [Acetaminophen results in decreased expression of GCLM mRNA] (PMID 25818464)
- the compound promotes the reaction [[[NFE2L2 protein binds to MAF protein] which binds to HMOX1 promoter] which results in increased expression of HMOX1 mRNA] (PMID 15832810, 15832810)
- the compound inhibits the reaction [KEAP1 protein results in increased ubiquitination of NFE2L2 protein] (PMID 18417180)
- 2-(1-(3-dimethylaminopropyl)-5-methoxyindol-3-yl)-3-(1H-indol-3-yl)maleimide inhibits the reaction [the compound results in increased expression of NFE2L2 protein] (PMID 31299238)
- 2-(2-amino-3-methoxyphenyl)-4H-1-benzopyran-4-one inhibits the reaction [the compound results in increased expression of NFE2L2 protein] (PMID 31299238)
- 2-(4-morpholinyl)-8-phenyl-4H-1-benzopyran-4-one inhibits the reaction [the compound results in increased expression of NFE2L2 protein] (PMID 31299238)
- 7-methyl-5-(1-((3-(trifluoromethyl)phenyl)acetyl)-2,3-dihydro-1H-indol-5-yl)-7H-pyrrolo(2,3-d)pyrimidin-4-amine inhibits the reaction [the compound results in increased expression of NFE2L2 protein] (PMID 31299238)
- Ro 31-8220 inhibits the reaction [the compound results in increased expression of NFE2L2 protein] (PMID 31299238)
- SB 203580 inhibits the reaction [the compound results in increased expression of NFE2L2 protein] (PMID 31299238)
- the compound results in increased activity of and results in decreased ubiquitination of NFE2L2 protein (PMID 22558124)
- U 0126 promotes the reaction [the compound results in increased expression of NFE2L2 protein] (PMID 31299238)
- Wortmannin inhibits the reaction [the compound results in increased expression of NFE2L2 protein] (PMID 31299238)
- 2-(1-(3-dimethylaminopropyl)-5-methoxyindol-3-yl)-3-(1H-indol-3-yl)maleimide inhibits the reaction [the compound results in increased expression of NQO1 protein] (PMID 31299238)
- 2-(2-amino-3-methoxyphenyl)-4H-1-benzopyran-4-one inhibits the reaction [the compound results in increased expression of NQO1 protein] (PMID 31299238)
- 2-(4-morpholinyl)-8-phenyl-4H-1-benzopyran-4-one inhibits the reaction [the compound results in increased expression of NQO1 protein] (PMID 31299238)
- 7-methyl-5-(1-((3-(trifluoromethyl)phenyl)acetyl)-2,3-dihydro-1H-indol-5-yl)-7H-pyrrolo(2,3-d)pyrimidin-4-amine inhibits the reaction [the compound results in increased expression of NQO1 protein] (PMID 31299238)
- Ro 31-8220 inhibits the reaction [the compound results in increased expression of NQO1 protein] (PMID 31299238)
- SB 203580 inhibits the reaction [the compound results in increased expression of NQO1 protein] (PMID 31299238)
- the compound inhibits the reaction [Acetaminophen results in decreased expression of NQO1 mRNA] (PMID 25818464)
- U 0126 promotes the reaction [the compound results in increased expression of NQO1 protein] (PMID 31299238)
- the compound promotes the reaction [Acetaminophen results in increased expression of SOD1 mRNA] (PMID 25818464)

Effects on cell and tissue processes:
- the compound inhibits the reaction [Acetaminophen results in increased lipid oxidation], in Hepatocytes, Cells, Cultured (PMID 25818464)
- the compound inhibits the reaction [Acetaminophen results in increased positive regulation of cell death], in Hepatocytes, Cells, Cultured (PMID 25818464)
- the compound inhibits the reaction [Acetaminophen results in decreased positive regulation of glutathione biosynthetic process], in Hepatocytes, Cells, Cultured (PMID 25818464)

Compound: sulforaphane (MeSH C016766)
